Summary of the proposed mechanism by which 8a induces apoptosis
Novel Anthraquinone Compounds Inhibit Colon Cancer Cell Proliferation via the Reactive Oxygen Species/JNK Pathway. Yuying Li, et al. Molecules. 2020 Apr;25(7):1672. PMC7180728, Figure 10

Summary of the proposed mechanism by which 8a induces apoptosis. Reactive oxygen species(ROS); C Jun N terminal kinase (JNK); N-Acetyl-cysteine (NAC); Apoptosis regulator Bcl-2 (Bcl-2); Bcl-2 Associated X Protein (BAX); Poly ADP-ribose polymerase (PARP).

Possible Homo sapiens genes, matched automatically to the figure's text: NLRP1, MAPK8, MAPK9, MAPK10, BAX, BCL2, PARP1, PARP2, PARP3, TIPARP, PARP6, PARP8, PARP10, PARP15, PARP4, TNKS, PARP14, PARP16, PARP11, PARP12, TNKS2, PARP9
